RHEA:83711: kanamycin A + dATP = 4'-(2'-deoxyadenylyl)kanamycin A + diphosphate

Left side:
- kanamycin A [kanamycin A(4+)]: CHEBI:58214; formula C18H40N4O11, charge 4; SMILES [NH3+]C[C@H]1O[C@H](O[C@H]2[C@H](O)[C@@H](O[C@H]3O[C@H](CO)[C@@H](O)[C@H]([NH3+])[C@H]3O)[C@H]([NH3+])C[C@@H]2[NH3+])[C@H](O)[C@@H](O)[C@@H]1O
- dATP [dATP(4−)]: CHEBI:61404; formula C10H12N5O12P3, charge -4; SMILES Nc1ncnc2c1ncn2[C@H]1C[C@H](O)[C@@H](COP(=O)([O-])OP(=O)([O-])OP(=O)([O-])[O-])O1
Right side:
- 4'-(2'-deoxyadenylyl)kanamycin A [4'-(2'-deoxyadenylyl)kanamycin A(3+)]: CHEBI:233246; formula C28H51N9O16P, charge 3; SMILES Nc1ncnc2c1ncn2[C@H]1C[C@H](O)[C@@H](COP(=O)([O-])O[C@H]2[C@H](O)[C@@H](O)[C@@H](O[C@H]3[C@H](O)[C@@H](O[C@H]4O[C@H](CO)[C@@H](O)[C@H]([NH3+])[C@H]4O)[C@H]([NH3+])C[C@@H]3[NH3+])O[C@@H]2C[NH3+])O1
- diphosphate [diphosphate(3−)]: CHEBI:33019; formula HO7P2, charge -3; SMILES O=P([O-])([O-])OP(=O)([O-])O
Reaction SMILES (left to right): [NH3+]C[C@H]1O[C@H](O[C@H]2[C@H](O)[C@@H](O[C@H]3O[C@H](CO)[C@@H](O)[C@H]([NH3+])[C@H]3O)[C@H]([NH3+])C[C@@H]2[NH3+])[C@H](O)[C@@H](O)[C@@H]1O.NC1=NC=NC2=C1N=CN2[C@H]1C[C@H](O)[C@@H](COP(=O)([O-])OP(=O)([O-])OP(=O)([O-])[O-])O1>>NC1=NC=NC2=C1N=CN2[C@H]1C[C@H](O)[C@@H](COP(=O)([O-])O[C@H]2[C@H](O)[C@@H](O)[C@@H](O[C@H]3[C@H](O)[C@@H](O[C@H]4O[C@H](CO)[C@@H](O)[C@H]([NH3+])[C@H]4O)[C@H]([NH3+])C[C@@H]3[NH3+])O[C@@H]2C[NH3+])O1.O=P([O-])([O-])OP(=O)([O-])O
Status: approved, chemically balanced.

Enzymes curated in Swiss-Prot (2 proteins, 2 organisms):
- Staphylococcus aureus: knt, Aminoglycoside nucleotidyltransferase (4') (P05057; experimental; PMID:21040710)
- Bacillus sp: knt, Aminoglycoside nucleotidyltransferase (4') (P05058; by similarity)

Literature: PMID:21040710
